MNXR165849: phosphatidylinositol diacylglycerol-lyase

Reaction: a 1,2-diacyl-sn-glycerol + 1D-myo-inositol 1,2-cyclic phosphate = a 1,2-diacyl-sn-glycero-3-phospho-(1D-myo-inositol)
Mass and charge balanced.
Compounds:
- a 1,2-diacyl-sn-glycerol (MNXM1108364; chebi:17815), C5H6O5*2, charge 0, SMILES [*]C(=O)OC[C@H](CO)OC([*])=O
- 1D-myo-inositol 1,2-cyclic phosphate (MNXM2910; chebi:58484), C6H10O8P, charge -1, SMILES O=P1([O-])O[C@@H]2[C@H](O)[C@@H](O)[C@H](O)[C@@H](O)[C@@H]2O1
- a 1,2-diacyl-sn-glycero-3-phospho-(1D-myo-inositol) (MNXM1364165; chebi:57880), C11H16O13P*2, charge -1, SMILES [*]C(=O)OC[C@H](COP(=O)([O-])O[C@@H]1[C@H](O)[C@H](O)[C@@H](O)[C@H](O)[C@H]1O)OC([*])=O
EC numbers: 4.6.1.13 (phosphatidylinositol diacylglycerol-lyase)

The same reaction in each source database:
- Rhea 17093: a 1,2-diacyl-sn-glycero-3-phospho-(1D-myo-inositol) = 1D-myo-inositol 1,2-cyclic phosphate + a 1,2-diacyl-sn-glycerol
